# PreQ1 - Lactobacillaceae

Organism: Lactobacillaceae
Source: RegPrecise 3
Regulator type: RNA regulatory element
Genomes: Leuconostoc mesenteroides subsp. mesenteroides ATCC 8293 (3 genes); Lactobacillus plantarum WCFS1 (3 genes); Pediococcus pentosaceus ATCC 25745 (1 genes); Lactobacillus sakei subsp. sakei 23K (3 genes); Lactobacillus salivarius subsp. salivarius UCC118 (3 genes)

Regulated gene orthologs, most conserved first:
- queT (Substrate-specific component QueT (COG4708) of predicted queuosine-regulated ECF transporter): 5 of 5 genomes (LEUM_1240, lp_0533, PEPE_0901, LSA1610, LSL_1470)
- iunH (preQ1-regulated inosine-uridine nucleoside hydrolase (EC 3.2.2.1)): 4 of 5 genomes (LEUM_0759, lp_2825, LSA0830, LSL_1528)
- qrtT (Substrate-specific component STY3230 of queuosine-regulated ECF transporter): 4 of 5 genomes (LEUM_0760, lp_2824, LSA0829, LSL_1529)

Biological process: Queuosine biosynthesis
Effector: Pre-queuosine1
Regulator family: RF00522
